ML 204
organism not stated, Comparative Toxicogenomics Database, MeSH C567966

ML 204 results in decreased activity of protein:
- TRPC4 (PMID 27224899)
